The PROTON ATPase TRANSLOCATION CONTROL 1 (PATROL1 ) Family (TC 8.A.244)

Transporter Classification Database family. Class 8: Accessory Factors Involved in Transport; subclass 8.A: Auxiliary transport proteins. 3 transport systems.

8.A.244.1.1  The Unc3 homolog, PATROL1, of 1101 aas. PATROL1 (PROTON ATPase TRANSLOCATION CONTROL 1), is a protein with a MUN domain. It is involved in the intercellular trafficking of AHA1 H+-ATPase (TC# 3.A.3.3.7) to the plasma membrane in guard cells (Notaguchi et al. 2024). This allows for larger stomatal opening and more efficient photosynthesis, leading to increased biomass. Thus, it controls the tethering of the proton ATPase AHA1 to the plasma membrane, and is essential for stomatal opening in response to low concentration of carbon dioxide and light (Hashimoto-Sugimoto et al. 2013).
  Example: PATROL1 of Arabidopsis thaliana, (thale cress)
  Protein: PATROL1 (Q8RX56) - Protein unc-13 homolog - Arabidopsis thaliana (Mouse-ear cress) - Cytoplasm

8.A.244.1.2  Unc3 homolog, PATROL1, isoform X1, of 1107 aas. See family description for functionial activities.
  Example: PATROL1 of Triticum aestivum
  Protein: XP_044331541.1 - protein unc-13 homolog isoform X1 - Triticum aestivum - 1 TMS

8.A.244.1.3  PATROL1 homolog of 995 aas See family description for functional details.
  Example: PATROL1 of Populus alba x Populus berolinensis
  Protein: KAJ7009784.1 - LOW QUALITY PROTEIN: protein unc-13 - Populus alba x Populus x berolinensis - 2 TMS